Reaction: epsilon-carotene = Delta-Carotene
Not balanced or not checked.
Compounds:
- epsilon-carotene (MNXM7341; metacycM:CPD-7414), C40H56, charge 0, SMILES CC1=CCCC(C)(C)[C@H]1/C=C/C(C)=C/C=C/C(C)=C/C=C/C=C(C)/C=C/C=C(C)/C=C/[C@H]1C(C)=CCCC1(C)C
- Delta-Carotene (MNXM737156; biggM:dcaro)

The same reaction in each source database:
- BiGG: Epsilon-Carotene = Delta-Carotene

Names: Lycopene cyclase (epsilon-carotene producing); lycopene epsilon-cyclase
EC numbers: 5.5.1.18 (lycopene epsilon-cyclase)
Source identifiers: BiGG LCYE
MetaNetX MNXR145423
